A compound

[Properties]
* Formula: C20H15N3O
* Exact mass: 313.1215
* Mol weight: 313.3526

[Classification]
* Phytochemical compounds > Alkaloids > Alkaloids derived from tryptophan and anthranilic acid > Quinoline alkaloids

This compound is Angustine.
KEGG compound C09032

[Cross-references]
* CAS: 40041-96-1
* PubChem: 11224
* ChEBI: 2725
* KNApSAcK: C00001685
* 3DMET: B02627
* NIKKAJI: J19.319D
